MNXR118480: reaction in the MetaNetX namespace

Reaction: UDP + H(+) + quercetin 3-O-gentiobioside-7-O-rhamnoside = UDP-beta-L-rhamnose + quercetin-3-gentiobioside
Mass and charge balanced.
Compounds:
- UDP (MNXM1102128; chebi:58223), C9H11N2O12P2, charge -3, SMILES O=C1C=CN([C@@H]2O[C@H](COP(=O)([O-])OP(=O)([O-])[O-])[C@@H](O)[C@H]2O)C(=O)N1
- H(+) (MNXM1; mnx:PROTON), H, charge 1, SMILES [H+]
- quercetin 3-O-gentiobioside-7-O-rhamnoside (MNXM80416; metacycM:CPD-15024), C33H40O21, charge 0, SMILES C[C@@H]1O[C@H](OC2=CC(O)=C3C(=O)C(O[C@@H]4O[C@H](CO[C@@H]5O[C@H](CO)[C@@H](O)[C@H](O)[C@H]5O)[C@@H](O)[C@H](O)[C@H]4O)=C(C4=CC(O)=C(O)C=C4)OC3=C2)[C@H](O)[C@H](O)[C@H]1O
- UDP-beta-L-rhamnose (MNXM1104675; chebi:83836), C15H22N2O16P2, charge -2, SMILES C[C@@H]1O[C@H](OP(=O)([O-])OP(=O)([O-])OC[C@H]2O[C@@H](N3C=CC(=O)NC3=O)[C@H](O)[C@@H]2O)[C@H](O)[C@H](O)[C@H]1O
- quercetin-3-gentiobioside (MNXM740350; metacycM:CPD-14820), C27H30O17, charge 0, SMILES O=C1C(O[C@@H]2O[C@H](CO[C@@H]3O[C@H](CO)[C@@H](O)C(O)[C@H]3O)[C@@H](O)[C@H](O)[C@H]2O)=C(C2=CC(O)=C(O)C=C2)OC2=C1C(O)=CC(O)=C2
EC numbers: 2.4.1

The same reaction in each source database:
- MetaCyc RXN-14012: UDP-beta-L-rhamnose + quercetin-3-gentiobioside => quercetin 3-O-gentiobioside-7-O-rhamnoside + UDP + H+
- ModelSEED rxn47746: H+ + UDP-L-rhamnose + quercetin-3-gentiobioside = UDP + quercetin 3-O-[glucopyranosyl(1->6)glucopyranoside]-7-O-rhamnopyranoside
